Curated chemical-gene interactions, Comparative Toxicogenomics Database
Organism: Bos taurus

Interactions in context:
- NQO1 protein results in increased reduction of the compound (PMID 16243901)

Compound: duroquinone (MeSH C034257)
